Protein: PEX5 (peroxisomal biogenesis factor 5)
Species: Homo sapiens
Database: PhosphoSitePlus regulatory sites
Protein type: Membrane protein, integral; Receptor, protein translocating
UniProt: P50542

Modified sites with a known effect (3):
- S141 phosphorylation: DYNETDWsQEFISEV | function: molecular association, regulation; ubiquitination | protein binding: SQSTM1 (induced) | note: phosphorylated at S141 becomes ubiquitylated at K209, binding to SQSTM1, and directing the autophagosome to peroxisomes to induce pexophagy | PMID 26344566
- K209 ubiquitylation: VAKVDDPkLANSEFL | function: molecular association, regulation; ubiquitination | protein binding: SQSTM1 (induced) | note: phosphorylated at S141 becomes ubiquitylated at K209, binding to SQSTM1, and directing the autophagosome to peroxisomes to induce pexophagy | PMID 26344566
- K464 ubiquitylation: DSLFLEVkELFLAAV | function: protein stabilization | note: regulates peroxisomal cargo protein import | PMID 28724525
